Causal activity model. Organism: Mus musculus.

1. protein serine/threonine phosphatase activity, enabled by Ppp1ca [sequence orthology: PMID 9755872]
   water + Plin1 => hydrogenphosphate
   occurs in: lipid droplet [PMID 9755872]
   part of: negative regulation of triglyceride catabolic process [PMID 9755872]
   directly positively regulates (+) step 2 (Plin1 protein sequestering activity) [sequence orthology: PMID 9755872]
2. protein sequestering activity, enabled by Plin1 [direct assay: PMID 15136565]
   input: Abhd5 [PMID 15136565]
   occurs in: lipid droplet [PMID 30862682]
   part of: negative regulation of triglyceride catabolic process [PMID 15136565]
   directly negatively regulates (-) step 3 (Abhd5 lipase activator activity)
3. lipase activator activity, enabled by Abhd5 [direct assay: PMID 16679289]
   occurs in: lipid droplet [PMID 18606822]
   directly positively regulates (+) step 4 (Pnpla2 triacylglycerol lipase activity) [direct assay: PMID 16679289]
4. triacylglycerol lipase activity, enabled by Pnpla2 [direct assay: PMID 16679289]
   occurs in: lipid droplet [PMID 15550674]
   part of: triglyceride catabolic process [PMID 16679289]
5. negative regulation of triglyceride catabolic process
   negatively regulates (-) triglyceride catabolic process

Gene products: Abhd5, Plin1, Pnpla2, Ppp1ca

Model: Negative Regulation of Triglyceride Catabolic Process 1 (Mouse)